4-(1-methyl-2-pyrrolidinyl)-3-oxobutanoate methyl ester (cpd25832) in ModelSEED biochemistry

formula C10H18NO3, charge 1, mass 199.0; SMILES COC(=O)CC(=O)CC1CCC[NH+]1C; InChIKey XGYNOAIEFHWEHA-UHFFFAOYSA-O

MetaCyc CPD-9773

Formed in:
- 4-(1-methyl-2-pyrrolidinyl)-3-oxobutanoyl-CoA => CoA + 4-(1-methyl-2-pyrrolidinyl)-3-oxobutanoate methyl ester (rxn25437)
- 4-(1-methyl-2-pyrrolidinyl)-3-oxobutanoate + Methylated-methyl-acceptors <=> 4-(1-methyl-2-pyrrolidinyl)-3-oxobutanoate methyl ester + Demethylated-methyl-acceptors (rxn25444)
Consumed in:
- 4-(1-methyl-2-pyrrolidinyl)-3-oxobutanoate methyl ester => 4-(1-methyl-5-hydroxy-2-pyrrolidinyl)-3-oxobutanoate methyl ester (rxn25438)